# Neuronal cells
Organism: Homo sapiens
Source: UniProt tissue, tissue

Members (9):
- CHRNA7, GALNT13, IRAG2, LNPEP, LYN, NTRK1, PRAF2, SLC12A5, SRRM4